Curated chemical-gene interactions, Comparative Toxicogenomics Database
Organism: Mus musculus

The compound results in increased phosphorylation of protein:
- Acaca (PMID 24726979)

Interactions in context:
- [the compound co-treated with Dietary Fats] affects the phosphorylation of ACACA protein (PMID 24726979)
- [the compound co-treated with Dietary Fats] affects the expression of FASN mRNA (PMID 24726979)
- [the compound co-treated with Dietary Fats] affects the expression of LEP protein (PMID 24726979)
- the compound binds to and results in increased activity of NR1I2 protein (PMID 33049310)
- [the compound co-treated with Dietary Fats] affects the expression of SREBF1 mRNA (PMID 24726979)
- [the compound co-treated with Dietary Fats] affects the phosphorylation of TBC1D4 protein (PMID 24726979)
- Acetylcysteine inhibits the reaction [the compound inhibits the reaction [Lipopolysaccharides results in increased secretion of TNF protein]] (PMID 33226166)
- the compound inhibits the reaction [Lipopolysaccharides results in increased secretion of TNF protein] (PMID 33226166)

Effects on cell and tissue processes:
- the compound results in decreased acid phosphatase activity, in Peritoneum, Macrophages (PMID 33226166)
- Acetylcysteine inhibits the reaction [the compound inhibits the reaction [Lipopolysaccharides results in increased cell population proliferation]], in Spleen, Cells (PMID 33226166)
- the compound inhibits the reaction [Lipopolysaccharides results in increased cell population proliferation], in Spleen, Cells (PMID 33226166)
- the compound results in decreased cellular respiration, in 3T3-L1 Cells (PMID 24726979)
- the compound results in decreased cellular respiration, in Hepatocytes (PMID 24726979)
- the compound inhibits the reaction [TNF protein inhibits the reaction [INS1 protein results in increased glucose import]], in 3T3-L1 Cells (PMID 24726979)
- the compound results in increased glucose import, in 3T3-L1 Cells (PMID 24726979)
- Acetylcysteine inhibits the reaction [the compound inhibits the reaction [[Lipopolysaccharides affects nitric oxide transport] which results in increased secretion of Nitric Oxide]], in Peritoneum, Macrophages (PMID 33226166)
- the compound inhibits the reaction [[Lipopolysaccharides affects nitric oxide transport] which results in increased secretion of Nitric Oxide], in Peritoneum, Macrophages (PMID 33226166)
- the compound affects respiratory system process (PMID 24726979)
- [the compound co-treated with Dietary Fats] affects triglyceride biosynthetic process, in Plasma (PMID 24726979)
- [the compound co-treated with Dietary Fats] affects triglyceride biosynthetic process, in Liver (PMID 24726979)

Compound: azoxystrobin (MeSH C087670)
